MNXR179893: R_Intracellular_Tetradecanoyl_CoA_transport_between_cytosol_and_peroxisome

Reaction: tetradecanoyl-CoA (MNXM1104283) [side 1] = tetradecanoyl-CoA (MNXM1104283) [side 2]
Mass and charge balanced. Transport between compartments.
Compounds:
- tetradecanoyl-CoA (MNXM1104283; chebi:57385), C35H58N7O17P3S, charge -4, SMILES CCCCCCCCCCCCCC(=O)SCCNC(=O)CCNC(=O)[C@H](O)C(C)(C)COP(=O)([O-])OP(=O)([O-])OC[C@H]1O[C@@H](N2C=NC3=C2N=CN=C3N)[C@H](O)[C@@H]1OP(=O)([O-])[O-]

The same reaction in each source database:
- ModelSEED rxn31571 (R_Intracellular_Tetradecanoyl_CoA_transport_between_cytosol_and_peroxisome; R_Intracellular_Tetradecanoyl_CoA_transport; R_cxTrasport_C02593): Myristoyl-CoA [inside] = Myristoyl-CoA [outside]
- ModelSEED rxn33223 (R_Intracellular_Tetradecanoyl_CoA_transport; TR_met1139_c_p): Myristoyl-CoA [inside] = Myristoyl-CoA [outside]
